MNXR161508: Phospholipid: diacylglycerol acyltransferase (16:1(9Z)/16:0/16:0)

Reaction: 1,2-Diacyl-sn-glycerol(16:1(9Z)/16:0) + 1,2-dihexadecanoyl-sn-glycero-3-phosphoethanolamine = Triacylglycerol (16:1(9Z)/16:0/16:0) + 1-hexadecanoyl-sn-glycero-3-phosphoethanolamine
Not balanced or not checked.
Compounds:
- 1,2-Diacyl-sn-glycerol(16:1(9Z)/16:0) (MNXM1091520; biggM:12dgr1619Z160)
- 1,2-dihexadecanoyl-sn-glycero-3-phosphoethanolamine (MNXM32178; chebi:73005), C37H74NO8P, charge 0, SMILES CCCCCCCCCCCCCCCC(=O)OC[C@H](COP(=O)([O-])OCC[NH3+])OC(=O)CCCCCCCCCCCCCCC
- Triacylglycerol (16:1(9Z)/16:0/16:0) (MNXM1094190; biggM:tag1619Z160160)
- 1-hexadecanoyl-sn-glycero-3-phosphoethanolamine (MNXM32511; chebi:73004), C21H44NO7P, charge 0, SMILES CCCCCCCCCCCCCCCC(=O)OC[C@@H](O)COP(=O)([O-])OCC[NH3+]

The same reaction in each source database:
- BiGG PLDAGAT_HDE_PALM_PALM_PE_10_c (Phospholipid: diacylglycerol acyltransferase (16:1(9Z)/16:0/16:0)): 1-Acyl-sn-glycero-3-phosphoethanolamine (n-C16:0) + Triacylglycerol (16:1(9Z)/16:0/16:0) = Phosphatidylethanolamine (dihexadecanoyl, n-C16:0) + 1,2-Diacyl-sn-glycerol(16:1(9Z)/16:0)
